Type: chemical
Organism: Homo sapiens

Targets:
1. [this chemical] down-regulates CYP19A1 by chemical inhibition. Other

Regulator: anastrozole
Identifier: CHEBI:2704